Tazemetostat
KEGG drug group DG03020

[Class]
  Transporter substrate
  DG01665  ABCB1 substrate
  Transporter inhibitor
  DG02864  SLC47A1 inhibitor
  DG03110  SLC47A2 inhibitor

[Members]
  D11444  Tazemetostat (USAN/INN)
  D11485  Tazemetostat hydrobromide (JAN/USAN)  <JP/US>

[Comment]
  ATC code: L01XX72
